ER membrane protein complex subunit 10
KEGG ortholog K23570
Symbol: EMC10

[Diseases]
Neurodevelopmental disorder with dysmorphic facies (H02535)

[Functional classification]
KEGG Orthology (KO) > Brite Hierarchies > Protein families: genetic information processing > Membrane trafficking
Membrane trafficking > Endoplasmic reticulum (ER) - Golgi transport > Others > ER membrane protein complex

[Genes in model organisms]
Homo sapiens (human): EMC10
Mus musculus (house mouse): Emc10
Drosophila melanogaster (fruit fly): EMC10
Caenorhabditis elegans (nematode): Y43F8C.7
Arabidopsis thaliana (thale cress): AT1G65270
Rattus norvegicus (rat): Emc10
Danio rerio (zebrafish): emc10
Oryza sativa japonica (Japanese rice): 4350240

[Cross-references]
TC: 3.A.27.1

[References]
Wang XC et al. Gene expression profiling in human insulinoma tissue: genes involved in the insulin secretion pathway and cloning of novel full-length cDNAs. Endocr Relat Cancer 11:295-303 (2004) doi:10.1677/erc.0.0110295
